TWIST2
Organism: Homo sapiens
Identifier: Q8WVJ9
Protein name: Twist-related protein 2

Regulation collected from pathway and interaction resources:
1. HIF1A (Hypoxia-inducible factor 1-alpha) induces transcription of TWIST2 [TRRUST, DoRothEA confidence D; PMID 21931630]
2. STAT3 (Signal transducer and activator of transcription 3) induces transcription of TWIST2 [TRRUST, DoRothEA confidence D; PMID 17909010]
3. hsa-miR-138-5p targets the mRNA of TWIST2 [miRTarBase; PMID 24171926]
4. hsa-miR-22-5p targets the mRNA of TWIST2 [miRTarBase; PMID 36111260]
5. Binding partners, no direction known: SREBF1 [HPRD, Lit-BM-17, SPIKE; PMID 14654692, 16713569]; TCF12 [HINT, HuRI, IntAct; PMID 33961781, 25416956]; TCF3 [HINT, HuRI; PMID 33961781]; TCF4 [HINT, IntAct; PMID 33961781, 25416956]

Intercellular roles and location: intracellular